MNXR186109: reaction in the MetaNetX namespace

Reaction: an L-arginyl-[tRNAArg] + L-alpha-glutamyl group = a tRNAArg
Not balanced or not checked.
Compounds:
- an L-arginyl-[tRNAArg] (MNXM162827; metacycM:Charged-ARG-tRNAs), C34H48N15O22P3*, charge -1, SMILES [*]OP(=O)([O-])OC[C@H]1O[C@@H](N2C=CC(N)=NC2=O)[C@H](O)[C@@H]1OP(=O)([O-])OC[C@H]1O[C@@H](N2C=CC(N)=NC2=O)[C@H](O)[C@@H]1OP(=O)([O-])OC[C@H]1O[C@@H](N2C=NC3=C(N)N=CN=C32)[C@H](OC(=O)[C@@H]([NH3+])CCCNC(N)=[NH2+])[C@@H]1O
- L-alpha-glutamyl group (MNXM729809; chebi:46855), C5H8NO3*, charge 0, SMILES [*]C(=O)[C@@H](N)CCC(=O)O
- a tRNAArg (MNXM90751; metacycM:ARG-tRNAs), C28H34N11O21P3*, charge -3, SMILES [*]OP(=O)([O-])OC[C@H]1O[C@@H](N2C=CC(N)=NC2=O)[C@H](O)[C@@H]1OP(=O)([O-])OC[C@H]1O[C@@H](N2C=CC(N)=NC2=O)[C@H](O)[C@@H]1OP(=O)([O-])OC[C@H]1O[C@@H](N2C=NC3=C(N)N=CN=C32)[C@H](O)[C@@H]1O

The same reaction in each source database:
- ModelSEED rxn45105: Charged-ARG-tRNAs + L-Glutamyl-Peptides = H+ + ARG-tRNAs
